Relations of Homo sapiens 2-aminobut-2-enoate in HumanCyc, through Pathway Commons
The pairs below are inferred automatically from reactions and complexes. Any citations are for those, not for the pair itself.

2-aminobut-2-enoate is produced from L-cystathionine dizwitterion; L-homocysteine zwitterion; L-threonine zwitterion.
2-aminobut-2-enoate is used to produce 2-iminobutanoic acid zwitterion.